A compound

[Properties]
  Formula: C12H10NO
  Exact mass: 184.0762
  Mol weight: 184.21

[Pathways]
  Chemical carcinogenesis - reactive oxygen species (map05208)

[Networks]
  CYP-mediated ROS formation (cancer) (nt06251)

This compound is Hydronitroxide radical.
KEGG compound C20319

[Cross-references]
  PubChem: 163312057
